ALDH1L1-AS1 (Homo sapiens): relations recorded in Comparative Toxicogenomics Database

ALDH1L1-AS1 is affected by propofol [PMID 35238236].